Relations of Homo sapiens ACSM1 in HumanCyc, through Pathway Commons
Pathway Commons derived these pairs by rule from the database's reactions. Any PMIDs belong to those reactions, and may not test the pair.

ACSM1 catalyses a step that follows the step catalysed by AANAT [PMID 10434065, 10722724, 11470804, 13084583]; ABHD5 [PMID 10434065, 11470804]; ACAA1 [PMID 10434065, 11470804]; ACOT1 [PMID 10434065, 11470804, 16940157]; ACOT12 [PMID 10434065, 11470804]; ACOT2 [PMID 3297476, 9153233, 10092594, 10434065, 10578051, 10817395 and 13 more]; ACOT4 [PMID 10434065, 11470804, 16940157]; ACOT7 [PMID 3297476, 9153233, 10092594, 10434065, 10578051, 10817395 and 7 more]; ACOT8 [PMID 10434065, 11470804]; ACOT9 [PMID 10434065, 11470804, 12616642, 16940157, 20470824, 22465940 and 3 more]; AGPAT1 [PMID 838734, 10434065, 11470804]; AGPAT2 [PMID 10434065, 11470804]; AGPAT3 [PMID 10434065, 11470804]; AGPAT4 [PMID 10434065, 11470804]; AGPAT5 [PMID 10434065, 11470804]; ALAS1 [PMID 1939222, 2095458, 2263504, 3297476, 10434065, 11470804 and 2 more]; ALAS2 [PMID 1939222, 2095458, 2263504, 3297476, 10434065, 11470804 and 2 more]; ALDH3A2 [PMID 9662422, 11470804]; AWAT1 [PMID 10434065, 11470804]; AWAT2 [PMID 10434065, 11470804]; BAAT [PMID 10434065, 11470804]; CERS1 [PMID 9872981, 10434065, 11470804]; CERS2 [PMID 10434065, 11470804, 18165233, 20110363]; CERS3 [PMID 10434065, 11470804, 22038835]; CERS4 [PMID 10434065, 11470804, 12912983].
ACSM1 catalyses a step that follows the step catalysed by CERS5 [PMID 10434065, 11470804, 16100120]; CERS6 [PMID 10434065, 11470804, 15823095, 25295788]; CHAT [PMID 10434065, 11470804]; CLYBL [PMID 10434065, 11470804, 24334609]; COASY [PMID 10434065, 11470804, 11923312]; CPT1A [PMID 10434065, 11470804, 29425493]; CPT1B [PMID 9344464, 10434065, 11470804]; CPT1C [PMID 10434065, 11470804]; CPT2 [PMID 1528846, 3297476, 10434065, 11470804]; CRAT [PMID 3297476, 3759988, 10434065, 11257506, 11470804, 12526798]; CROT [PMID 10434065, 10486279, 11470804]; DGAT1 [PMID 10434065, 11470804]; DGAT2 [PMID 10434065, 11470804]; DLAT [PMID 2198287, 10434065, 11470804]; ELOVL1 [PMID 10434065, 11470804, 23689133]; ELOVL2 [PMID 10434065, 11470804, 12371743]; ELOVL4 [PMID 10434065, 11470804, 18329855]; ELOVL5 [PMID 10434065, 10970790, 11470804]; ELOVL6 [PMID 10434065, 11470804, 11567032]; ELOVL7 [PMID 10434065, 11470804, 21959040]; FAR1 [PMID 10434065, 11470804, 15220348]; FAR2 [PMID 10434065, 11470804]; FASN [PMID 7567999, 10434065, 11470804]; GCAT [PMID 2263504, 3297476, 10434065, 10712613, 11470804]; GLYAT [PMID 657530, 931988, 3297476, 3705620, 3707752, 7802672 and 6 more].
ACSM1 catalyses a step that follows the step catalysed by GLYATL1 [PMID 931988, 3705620, 7802672, 10434065, 11470804, 12616642]; GLYATL2 [PMID 931988, 3705620, 7802672, 10434065, 11470804, 12616642]; GNPAT [PMID 9536089, 10434065, 11470804]; GNPNAT1 [PMID 10434065, 11470804]; GPAM [PMID 10434065, 11470804]; GPAT2 [PMID 10434065, 11470804]; GPAT3 [PMID 10434065, 11470804]; GPAT4 [PMID 10434065, 11470804]; HGSNAT [PMID 10434065, 11470804]; HIBCH [PMID 8824301, 10434065, 11470804, 12616642, 13457352]; HMGCR [PMID 10434065, 10698924, 11470804]; HMGCS1 [PMID 7913309, 10434065, 11470804]; HMGCS2 [PMID 3297476, 7893153, 10434065, 11470804, 11479731, 12616642]; KAT2A [PMID 10434065, 11470804, 29211711]; LCLAT1 [PMID 10434065, 11470804]; LPCAT1 [PMID 10434065, 11470804]; LPCAT2 [PMID 10434065, 11470804]; LPCAT3 [PMID 10434065, 11470804]; LPCAT4 [PMID 10434065, 11470804]; LRAT [PMID 10434065, 11470804]; MBOAT1 [PMID 10434065, 11470804]; MBOAT2 [PMID 10434065, 11470804]; MBOAT7 [PMID 10434065, 11470804]; MOGAT1 [PMID 10434065, 11470804]; MOGAT2 [PMID 10434065, 11470804].
ACSM1 catalyses a step that follows the step catalysed by MOGAT3 [PMID 10434065, 11470804]; NAA20 [PMID 10434065, 11470804, 18570629]; NAA25 [PMID 10434065, 11470804, 18570629]; NAGS [PMID 3297476, 7126172, 8898873, 10434065, 11470804, 12459178 and 3 more]; NAT1 [PMID 10434065, 11470804]; NAT2 [PMID 10434065, 11470804]; NAT8 [PMID 10434065, 11470804]; NMT1 [PMID 10434065, 11470804]; NMT2 [PMID 10434065, 11470804]; SAT1 [PMID 7873553, 10434065, 11470804]; SAT2 [PMID 10434065, 11470804]; SOAT1 [PMID 9020103, 9857049, 10434065, 11470804]; SOAT2 [PMID 9756920, 10434065, 11470804]; SPTLC1 [PMID 9363775, 10434065, 11470804]; SPTLC2 [PMID 9363775, 10434065, 11470804]; SPTLC3 [PMID 9363775, 10434065, 11470804]; SPTSSA [PMID 9363775, 10434065, 11470804].
ACSM1 catalyses a step that precedes the step catalysed by AK1 [PMID 10434065, 11470804]; AK2 [PMID 195572, 3297476, 8843353, 9434148, 10434065, 11470804 and 1 more]; AK3 [PMID 218813, 3297476, 10434065, 11470804, 11485571, 12616642]; AK4 [PMID 10434065, 11470804]; AK5 [PMID 10215863, 10434065, 11470804]; AK7 [PMID 10434065, 11470804]; AK8 [PMID 10434065, 11470804]; AMPD1 [PMID 10434065, 11470804]; AMPD2 [PMID 7646062, 10434065, 11470804, 15646034]; AMPD3 [PMID 10434065, 11470804]; NT5C1A [PMID 8967393, 10434065, 11133996, 11470804]; NT5C1B [PMID 10434065, 11470804]; NT5C2 [PMID 10434065, 11470804]; NT5C3A [PMID 10434065, 11470804]; NT5E [PMID 10434065, 11470804].